PTGS2 (Homo sapiens): relations recorded in HumanCyc
Pathway Commons derived these pairs by rule from the database's reactions. Any PMIDs belong to those reactions, and may not test the pair.

PTGS2 catalyses a step that follows the step catalysed by ACOT1 [PMID 15753205]; ACOX2 [PMID 7568157, 8387517, 12391014, 15753205, 16373578]; AKR1D1 [PMID 7568157, 12391014, 15753205, 16373578]; AOX1 [PMID 7568157, 12391014, 15753205, 16373578]; BZW1 [PMID 7568157, 12391014, 15753205, 16373578]; CHDH [PMID 7568157, 12391014, 15753205, 16373578, 23906661]; COX15 [PMID 7568157, 12391014, 12474143, 15753205, 16373578]; D2HGDH [PMID 7568157, 12391014, 15070399, 15753205, 16373578]; FAAH [PMID 7568157, 9122178, 9822713, 16373578, 17015445, 19926788]; FAAH2 [PMID 7568157, 16373578, 17015445]; GTPBP3 [PMID 7568157, 12011058, 12370316, 12391014, 15753205, 16373578]; HAO1 [PMID 7568157, 12391014, 15753205, 16373578]; L2HGDH [PMID 7568157, 12391014, 15753205, 16373578]; MTO1 [PMID 7568157, 12011058, 12370316, 12391014, 15753205, 16373578]; RETSAT [PMID 7568157, 12391014, 15753205, 16373578].
PTGS2 catalyses a step that precedes the step catalysed by ACOX2 [PMID 7568157, 8387517, 12391014, 15753205, 16373578]; AKR1D1 [PMID 7568157, 12391014, 15753205, 16373578]; AOX1 [PMID 7568157, 12391014, 15753205, 16373578]; BZW1 [PMID 7568157, 12391014, 15753205, 16373578]; CHDH [PMID 7568157, 12391014, 15753205, 16373578, 23906661]; COX15 [PMID 7568157, 12391014, 12474143, 15753205, 16373578]; D2HGDH [PMID 7568157, 12391014, 15070399, 15753205, 16373578]; GTPBP3 [PMID 7568157, 12011058, 12370316, 12391014, 15753205, 16373578]; HAO1 [PMID 7568157, 12391014, 15753205, 16373578]; L2HGDH [PMID 7568157, 12391014, 15753205, 16373578]; MTO1 [PMID 7568157, 12011058, 12370316, 12391014, 15753205, 16373578]; RETSAT [PMID 7568157, 12391014, 15753205, 16373578].